EC 2.4.2.3: uridine phosphorylase (BRENDA) (part 1 of 4)
Reaction: uridine + phosphate = Uracil + alpha-D-ribose 1-phosphate
Class: Transferases > Glycosyltransferases > Pentosyltransferases
Synonyms: apUP, L-UrdPase, More, phosphorylase, uridine, pynpase, pyrimidine nucleoside phosphorylase, pyrimidine phosphorylase, StUPh, udp, UDRPase , UP type 1, UP1, uPA, UPase, UPase-2, UPb, UPH, UPP1, UPP2, UrdPase, uridine phosphorylase, uridine phosphorylase 1, uridine phosphorylase-1, uridine phosphorylase-2, uridine:orthophosphate alpha-D-ribosyltransferase
BRENDA pathways: purine metabolism; pyrimidine metabolism
KEGG pathways: Drug metabolism - other enzymes; Purine metabolism; Pyrimidine metabolism
MetaCyc pathways: adenine and adenosine salvage III; adenosine nucleotides degradation II; nucleoside and nucleotide degradation (archaea); purine ribonucleosides degradation; pyrimidine deoxyribonucleosides degradation; pyrimidine ribonucleosides degradation

Utagawa, T.; Morisawa, H.; Yamanaka, S.; Yamazaki, A.; Yoshinaga, F.; Hirose, Y. Properties of nucleoside phosphorylase from Enterobacter aerogenes (1985), Agric. Biol. Chem., 49, 3239-3246.
Organisms: Klebsiella aerogenes, Klebsiella aerogenes AJ 11125
Protein: AJ 11125 [Klebsiella aerogenes, Klebsiella aerogenes AJ 11125]
Substrates and products: 2'-deoxyuridine + phosphate -> uracil + deoxyribose 1-phosphate (18% of the activity with uridine) [Klebsiella aerogenes]; no substrate: cytidine [Klebsiella aerogenes]; thymidine + phosphate -> thymine + 2-deoxy-alpha-D-ribose 1-phosphate (22% of the activity with uridine) [Klebsiella aerogenes]; uracil arabinoside + phosphate -> uracil + arabinose-1-phosphate (10% of the activity with uridine) [Klebsiella aerogenes]; uridine + phosphate -> uracil + alpha-D-ribose 1-phosphate [Klebsiella aerogenes]
KM: 0.7 mM for uridine (at 40°C) [Klebsiella aerogenes]; 1.8 mM for uridine (at 60°C) [Klebsiella aerogenes]
Specific activity: 97.83 µmol/min/mg [Klebsiella aerogenes]
pH optimum: 8.5 [Klebsiella aerogenes]
pH range: 6.5-10.5 (pH 6.5: about 50% of activity maximum, pH 10.5: about 65% of activity maximum) [Klebsiella aerogenes]
Temperature optimum: 65 °C [Klebsiella aerogenes]
Temperature range: 40-80 °C (40°C: about 40% of activity maximum, 80°C: about 10% of activity maximum) [Klebsiella aerogenes]
Thermal stability: 30 °C (1 month, 20% loss of activity) [Klebsiella aerogenes]; 60 °C (half-life: around 1 week) [Klebsiella aerogenes]
Purification: partial [Klebsiella aerogenes]

Cihak, A.; Sorm, F. Inhibition by 5-azauracil of the uridine phosphorylase and deoxyuridine phosphorylase activities in a cell-free extract of mouse liver (1964), Biochim. Biophys. Acta, 80, 672-674.
Organisms: Mus musculus
Substrates and products: deoxyuridine + phosphate <=> uracil + deoxy-D-ribose 1-phosphate
Inhibitors (-): 5-Azauracil (reaction is inhibited in the direction of deoxyuridine synthesis more than in the direction of their cleavage at the same concentration of 5-azauracil)
Source tissue: liver

Lee, C.S.; Jimenez, B.M.; O'Sullivan, W.J. Purification and characterization of uridine (thymidine) phosphorylase from Giardia lamblia (1988), Mol. Biochem. Parasitol., 30, 271-287.
Organisms: Giardia intestinalis
Substrates and products: 2'-deoxyuridine + phosphate -> uracil + deoxyribose 1-phosphate (activities of uridine, deoxyuridine and thymidine phosphorylase from Giardia lamblia remain associated throughout purification suggesting that a single enzyme is responsible for the 3 activities); thymidine + phosphate -> thymine + 2-deoxy-alpha-D-ribose 1-phosphate (the activities of uridine, deoxyuridine and thymidine phosphorylases from Giardia lamblia remain associated throughout purification, suggesting that a single enzyme is responsible for the 3 activities)
Subunits: monomer (1 * 38000, SDS-PAGE)
Molecular weight: 38000 Da (1 * 38000, SDS-PAGE); 43000 Da (gel filtration)

Krenitsky, T.A.; Tuttle, J.V. Correlation of substrate-stabilization patterns with proposed mechanisms for three nucleoside phosphorylases (1982), Biochim. Biophys. Acta, 703, 247-249.
Organisms: Escherichia coli
Thermal stability: 65 °C (aglycone substrates, nucleoside substrates, phosphate or pentose 1-phosphate ester substrates stabilize against heat inactivation)
Stability: aglycone substrates, nucleoside substrates, phosphate or pentose 1-phosphate ester substrates stabilize against heat inactivation

Avraham, Y.; Grossowicz, N.; Yashphe, J. Purification and characterization of uridine and thymidine phosphorylase from Lactobacillus casei (1990), Biochim. Biophys. Acta, 1040, 287-293.
Organisms: Lacticaseibacillus casei
Reaction and mechanism: uridine + phosphate = uracil + alpha-D-ribose 1-phosphate (sequential rather than ping-pong mechanism, addition of substrate is random)
Substrates and products: 5-methyluridine + phosphate -> 5-methyluracil + alpha-D-ribose 1-phosphate; no substrate: cytidine; no substrates: 2-deoxyuridine, adenosine; thymidine + phosphate -> thymine + 2-deoxy-alpha-D-ribose 1-phosphate; uracil arabinoside + phosphate -> uracil + arabinose-1-phosphate; uridine + phosphate -> uracil + alpha-D-ribose 1-phosphate
Inhibitors (-): 3-O-methyl-alpha-D-glucopyranose; p-chloromercuribenzoate
KM: 4 mM for 5-methyluridine
Specific activity: 2810 µmol/min/mg
Subunits: tetramer (4 * 20000, SDS-PAGE in presence of 2-mercaptoethanol)
Molecular weight: 20000 Da (4 * 20000, SDS-PAGE in presence of 2-mercaptoethanol); 80000 Da (non-denaturing PAGE)
pH optimum: 7
Storage: 5°C, 90% loss of activity after 3-4 days

Avraham, Y.; Yashphe, J.; Grossowicz, N. Thymidine phosphorylase and uridine phosphorylase of Lactobacillus casei (1988), FEMS Microbiol. Lett., 56, 29-34.
Organisms: Lacticaseibacillus casei
Substrates and products: uridine + phosphate -> uracil + alpha-D-ribose 1-phosphate
Inhibitors (-): 3-O-methyl-alpha-D-glucopyranose; 5-fluoro-2'-deoxyuridine; 6-Methyluracil; alpha-D-ribose 1-phosphate; thymidine 5-monophosphate; Uracil
Ki: 1.36 mM for 3-O-methyl-alpha-D-glucopyranose; 1.45 mM for Uracil; 3.5 mM for alpha-D-ribose 1-phosphate
KM: 3.8 mM for uridine
Specific activity: 4278 µmol/min/mg
pH optimum: 7
Thermal stability: 55 °C (40 min, 95% loss of activity); 60 °C (20 min, complete loss of activity)

el Kouni, M.H.; el Kouni, M.M.; Naguib, F.N. Differences in activities and substrate specificity of human and murine pyrimidine nucleoside phosphorylases: implications for chemotherapy with 5-fluoropyrimidines (1993), Cancer Res., 53, 3687-3693.
Organisms: Homo sapiens, Mus musculus
Substrates and products: 5'-deoxy-5-fluorouridine + phosphate -> 5-fluorouracil + 5-deoxyribose-1-phosphate (25% of the activity with uridine) [Mus musculus]; 5-fluoro-2'-deoxyuridine + phosphate -> 5-fluorouracil + 2-deoxyribose-1-phosphate (15% of the activity with uridine) [Mus musculus]; 5-fluorouridine + phosphate -> 5-fluorouracil + alpha-D-ribose-1-phosphate (15% of the activity with uridine) [Homo sapiens]; 5-fluorouridine + phosphate -> 5-fluorouracil + alpha-D-ribose-1-phosphate (85% of the activity with uridine) [Mus musculus]; no substrates are: thymidine, deoxyuridine, fluorodeoxyuridiune, 5'-deoxyfluorouridine [Homo sapiens]; uridine + phosphate -> uracil + alpha-D-ribose 1-phosphate (liver enzyme is highly specific to uridine) [Homo sapiens]; uridine + phosphate -> uracil + alpha-D-ribose 1-phosphate (broader specificity than human enzyme) [Mus musculus]
Inhibitors (-): Benzylacyclouridines (0.1 mM) [Homo sapiens, Mus musculus]
Source tissue: liver [Mus musculus, Homo sapiens]; placenta [Homo sapiens]

Pizzorno, G.; Cao, D.; Leffert, J.J.; Russell, R.L.; Zhang, D.; Handschumacher, R.E. Homeostatic control of uridine and the role of uridine phosphorylase: a biological and clinical update (2002), Biochim. Biophys. Acta, 1587, 133-144.
Organisms: Homo sapiens, Mus musculus
Protein: NIH 3T3 [Mus musculus]
Reaction and mechanism: uridine + phosphate = uracil + alpha-D-ribose 1-phosphate (ordered bi-bi mechanism, phosphate binds before uridine and alpha-D-ribose 1-phosphate is released after uracil) [Homo sapiens]
Substrates and products: thymidine + phosphate -> thymine + 2-deoxy-alpha-D-ribose 1-phosphate (to a lesser extent compared to uridine) [Mus musculus, Homo sapiens]
Inhibitors (-): 5-benzylacyclouridine (0.01 mM, 90% inhibition of normal tissues, 40-60% inhibition of carcinoma tissue) [Homo sapiens]
Localisation: cytoplasmic membrane [Homo sapiens]; cytoskeleton (associated with intermediate filament vimentin in fibroblasts and colon 26 cells) [Mus musculus]
Source tissue: fibroblast [Mus musculus]; present in all human tissue and tumors [Homo sapiens]
Subunits: tetramer (4 * 33000) [Homo sapiens]
Molecular weight: 33000 Da (4 * 33000) [Homo sapiens]

Veres, Z.; Neszmelyi, A.; Szabolcs, A.; Denes, G. Inhibition of uridine phosphorylase by pyrimidine nucleoside analogs and consideration of substrate binding to the enzyme based on solution conformation as seen by NMR spectroscopy (1988), Eur. J. Biochem., 178, 173-181.
Organisms: Rattus norvegicus
Substrates and products: arabinofuranosyl-5-ethyluracil + phosphate -> 5-ethyluracil + arabinose-1-phosphate (weak substrate); no substrates: 3'-azido-2',3'-dideoxy-5-methyluridine, 3'-azido-2',3'-dideoxy-5-ethyluridine, 2',3'-dideoxy-5-ethyluridine, 3'-chloro-2',3'-dideoxy-5-ethyluridine, 3'-chloro-2',3'-dideoxy-5-methyluridine, 3'-bromo-2',3'-dideoxy-5-ethyluridine, 2'-deoxylyxofuranosyl-5-ethyluracil, 3'-O-acetyl-2,2'-anhydro-5-ethyluridine, 2,3'-anhydro-2'-deoxy-5-ethyluridine, 2,5'-anhydro-2'-deoxy-5-ethyluridine
Inhibitors (-): 2',3'-Dideoxy-5-ethyluridine; 2'-deoxylyxofuranosyl-5-ethyluracil; 2,2'-Anhydro-5-ethyluridine; 2,3'-Anhydro-2'-deoxy-5-ethyluridine; 2,5'-Anhydro-2'-deoxy-5-ethyluridine; 3'-Azido-2',3'-dideoxy-5-ethyluridine; 3'-Azido-2',3'-dideoxy-5-methyluridine; 3'-Bromo-2',3'-dideoxy-5-ethyluridine; 3'-Chloro-2',3'-dideoxy-5-ethyluridine; 3'-Chloro-2',3'-dideoxy-5-methyluridine; 3'-O-Acetyl-2,2'-anhydro-5-ethyluridine; Arabinofuranosyl-5-ethyluracil
Ki: 0.056 mM for 3'-Azido-2',3'-dideoxy-5-methyluridine; 0.107 mM for Arabinofuranosyl-5-ethyluracil; 0.109 mM for 2',3'-Dideoxy-5-ethyluridine; 0.21 mM for 3'-Chloro-2',3'-dideoxy-5-ethyluridine; 0.225 mM for 3'-Azido-2',3'-dideoxy-5-ethyluridine; 0.361 mM for 3'-Chloro-2',3'-dideoxy-5-methyluridine; 0.448 mM for 3'-Bromo-2',3'-dideoxy-5-ethyluridine; 1.003 mM for 2'-deoxylyxofuranosyl-5-ethyluracil
Source tissue: intestinal mucosa

Liu, M.; Cao, D.; Russell, R.; Handschumacher, R.E.; Pizzorno, G. Expression, characterization, and detection of human uridine phosphorylase and identification of variant uridine phosphorolytic activity in selected human tumors (1998), Cancer Res., 58, 5418-5424.
Organisms: Homo sapiens, Mus musculus
Substrates and products: 2'-deoxyuridine + phosphate -> uracil + deoxyribose 1-phosphate [Mus musculus, Homo sapiens]; thymidine + phosphate -> thymine + 2-deoxy-alpha-D-ribose 1-phosphate [Mus musculus, Homo sapiens]; uridine + phosphate <=> uracil + alpha-D-ribose 1-phosphate [Mus musculus, Homo sapiens]
Inhibitors (-): 5-benzylacyclouridine (0.01 mM, 90% inhibition of normal tissues, 40-60% inhibition of carcinoma tissue) [Homo sapiens]
Ki: 0.0073 mM for 5-benzylacyclouridine [Homo sapiens]
KM: 0.076 mM for ribose 1-phosphate [Homo sapiens]; 0.189 mM for uridine [Homo sapiens]; 0.202 mM for phosphate [Homo sapiens]; 0.209 mM for Uracil [Homo sapiens]
Specific activity: 89.6 µmol/min/mg [Mus musculus]
Source tissue: colorectal adenocarcinoma cell (colon 26 tumor cells transplanted in BALB/c mice) [Mus musculus]
Molecular weight: 32000-35000 Da (SDS-PAGE) [Mus musculus]
pH optimum: 7.5 [Homo sapiens]
pH range: 7-7.75 (pH 6.5: about 70% of activity maximum, pH 8.5: about 25% of activity maximum) [Homo sapiens]
Cloning: fusion protein with maltose-binding protein [Homo sapiens]

Pontis, H.; Degerstedt, G.; Reichard, P. Uridine and deoxyuridine phosphorylases from Ehrlich ascites tumor (1961), Biochim. Biophys. Acta, 51, 138-147.
Organisms: Mus musculus
Substrates and products: 2'-deoxyuridine + phosphate <=> uracil + deoxyribose 1-phosphate (catalyzed by a different protein or by a different active center of the same enzyme); 5-bromouracil + deoxyribose 1-phosphate -> 5-bromodeoxyuridine + phosphate; 5-methyluridine + phosphate -> 5-methyluracil + alpha-D-ribose 1-phosphate; azathymine + deoxyribose 1-phosphate => azadeoxythymidine + phosphate; azauracil + deoxyribose 1-phosphate -> azadeoxyuridine + phosphate; azauracil + ribose 1-phosphate => azauridine + phosphate; thymidine + phosphate -> thymine + 2-deoxy-alpha-D-ribose 1-phosphate; thymine + deoxyribose 1-phosphate -> deoxythymidine + phosphate; thymine + ribose 1-phosphate -> thymidine + phosphate; uridine + phosphate <=> uracil + alpha-D-ribose 1-phosphate (equilibrium position favouring nucleoside synthesis)
KM: 0.71 mM for deoxyuridine; 0.76 mM for uridine; 3.9 mM for phosphate
Source tissue: Ehrlich ascites carcinoma cell
pH optimum: 7.4 (assay at); 8.2
Temperature optimum: 37 °C (assay at)
Storage: -20°C, stable for at least 2 weeks

Canellakis, E.S. Pyrimidine metabolism. II. Enzymatic pathways of uracil anabolism (1957), J. Biol. Chem., 227, 329-338.
Organisms: Rattus norvegicus
Substrates and products: uridine + arsenate -> ?; uridine + phosphate <=> uracil + alpha-D-ribose 1-phosphate
Specific activity: 53 µmol/min/mg
Localisation: soluble
Source tissue: liver
Purification: partial

Niedzwicki, J.G.; El Kouni, M.H.; Chu, S.H.; Cha, S. Pyrimidine acyclonucleosides, inhibitors of uridine phosphorylase (1981), Biochem. Pharmacol., 30, 2097-2101.
Organisms: Homo sapiens
Substrates and products: uridine + phosphate <=> uracil + alpha-D-ribose 1-phosphate
Inhibitors (-): 2'-deoxyglycosylthymine; 2-deoxyglycosylthymine; 5-bromoacyclouridine; 5-fluoro-2'-deoxyuridine; 5-fluoroacyclouridine; 5-iodoacyclouridine; Acyclothymidine (competitive); acyclouridine (competitive); Pyrimidine acyclonucleosides (competitive)
Ki: 0.003 mM for Acyclothymidine; 0.005 mM for 2-deoxyglycosylthymine; 0.013 mM for 5-bromoacyclouridine; 0.014 mM for 5-fluoroacyclouridine; 0.015 mM for acyclouridine; 0.03 mM for 5-iodoacyclouridine
KM: 0.13 mM for phosphate

McIvor, R.S.; Wohlhueter, R.M.; Plagemann, P.P.G. Uridine phosphorylase from Novikoff rat hepatoma cells: purification, kinetic properties, and its role in uracil anabolism (1985), J. Cell. Physiol., 122, 397-404.
Organisms: Rattus norvegicus
Natural substrates and products: uridine + phosphate -> uracil + alpha-D-ribose 1-phosphate (in conjunction with uridine kinase, the enzyme provides a route for the conversion of uracil to UMP via uridine)
Substrates and products: uridine + phosphate -> uracil + alpha-D-ribose 1-phosphate
KM: 0.016 mM for uridine; 0.088 mM for ribose 1-phosphate; 0.36 mM for Uracil
Source tissue: Novikoff hepatoma cell
Molecular weight: 45000 Da (gel filtration)

Veres, Z.; Szabolcs, A.; Szinai, I.; Denes, G.; Kajtar-Peredy, M.; Otvos, L. 5-Substituted-2,2-anhydrouridines, potent inhibitors of uridine phosphorylase (1985), Biochem. Pharmacol., 34, 1737-1740.
Organisms: Homo sapiens, Mus musculus
Substrates and products: no substrate: 5-substituted-2,2'-anhydrouridine [Mus musculus, Homo sapiens]
Inhibitors (-): 2,2'-Anhydro-5-ethyluridine [Homo sapiens, Mus musculus]; 5-Substituted 2,2'-anhydrouridine [Homo sapiens, Mus musculus]
Ki: 0.000025 mM for 2,2'-Anhydro-5-ethyluridine [Homo sapiens]
Source tissue: intestinal mucosa [Mus musculus, Homo sapiens]; leukemia cell [Mus musculus]

Naguib, F.N.M.; El Kouni, M.H.; Chu, S.H.; Cha, S. New analogues of benzylacyclouridines, specific and potent inhibitors of uridine phosphorylase from human and mouse livers (1987), Biochem. Pharmacol., 36, 2195-2201.
Organisms: Homo sapiens, Mus musculus
Substrates and products: uridine + phosphate -> uracil + alpha-D-ribose 1-phosphate [Mus musculus, Homo sapiens]
Inhibitors (-): 5-(3'-Benzyloxybenzyl)-1-[(1'-aminomethyl-2'-hydroxyethoxy)methyl]uracil [Homo sapiens, Mus musculus]; Benzylacyclouridines [Homo sapiens, Mus musculus]
Ki: 0.000018 mM for 5-(3'-Benzyloxybenzyl)-1-[(1'-aminomethyl-2'-hydroxyethoxy)methyl]uracil [Mus musculus]
KM: 0.076 mM for phosphate [Mus musculus]; 0.143 mM for uridine [Mus musculus]; 0.242 mM for uridine [Homo sapiens]; 0.279 mM for phosphate [Homo sapiens]
Source tissue: liver [Mus musculus, Homo sapiens]

Albe, K.R.; Wright, B.E. Purification and kinetic characterization of uridine phosphorylase from Dictyostelium discoiderm (1989), Exp. Mycol., 13, 13-19.
Organisms: Dictyostelium discoideum
Reaction and mechanism: uridine + phosphate = uracil + alpha-D-ribose 1-phosphate (ordered bi-bi mechanism)
Substrates and products: uridine + phosphate -> uracil + alpha-D-ribose 1-phosphate
Inhibitors (-): phosphate; ribose 1-phosphate
KM: 0.06 mM for Uracil; 0.14 mM for ribose 1-phosphate; 0.24 mM for uridine; 0.42 mM for phosphate

Mikhailov, A.M.; Smirnova, E.A.; Tsuprun, V.L.; Tagunova, I.V.; Vainshtein, B.K.; Linkova, E.V.; Komissarov, A.A.; Siprashvili, Z.Z.; Mironov, A.S. Isolation, crystallization in the macrogravitation field, preliminary X-ray investigation of uridine phosphorylase from Escherichia coli K-12 (1992), Biochem. Int., 26, 607-615.
Organisms: Escherichia coli
Protein: K-12
Specific activity: 230 µmol/min/mg
Purification: near homogeneity

Vita, A.; Magni, G. A one-step procedure for the purification of uridine phosphorylase from Escherichia coli (1983), Anal. Biochem., 133, 153-156.
Organisms: Escherichia coli, Escherichia coli B / ATCC 11303
Protein: B [Escherichia coli, Escherichia coli B / ATCC 11303]
Specific activity: 182.8 µmol/min/mg [Escherichia coli]
Subunits: x * 29000, SDS-PAGE [Escherichia coli]
Molecular weight: 29000 Da (x * 29000, SDS-PAGE) [Escherichia coli]; 130000 Da (gel filtration, native enzyme) [Escherichia coli]

Vita, A.; Huang, C.Y.; Magni, G. Uridine phosphorylase from Escherichia coli B.: kinetic studies on the mechanism of catalysis (1983), Arch. Biochem. Biophys., 226, 687-692.
Organisms: Escherichia coli, Escherichia coli B / ATCC 11303
Protein: B [Escherichia coli, Escherichia coli B / ATCC 11303]
Reaction and mechanism: uridine + phosphate = uracil + alpha-D-ribose 1-phosphate (rapid-equilibrium random mechanism) [Escherichia coli]
Substrates and products: uridine + phosphate <=> uracil + alpha-D-ribose 1-phosphate [Escherichia coli, Escherichia coli B / ATCC 11303]
Inhibitors (-): phosphate (product inhibition) [Escherichia coli]; ribose 1-phosphate (product inhibition) [Escherichia coli]; Uracil (product inhibition) [Escherichia coli]; uridine (product inhibition) [Escherichia coli]

Cook, W.J.; Koszalka, G.W.; Hall, W.W.; Narayana, S.V.L.; Ealick, S.E. Crystallization and preliminary X-ray investigation of uridine phosphorylase from Escherichia coli (1987), J. Biol. Chem., 262, 2852-2853.
Organisms: Escherichia coli
Protein: K-12
Subunits: hexamer (6 * 27500)
Molecular weight: 27500 Da (6 * 27500)
Crystal structure: hanging drop vapor diffusion method

Krenitsky, T.A. Uridine phosphorylase from Escherichia coli. Kinetic properties and mechanism (1976), Biochim. Biophys. Acta, 429, 352-358.
Organisms: Escherichia coli
Protein: B-96, ATCC 13473, two types of enzyme, I and II
Reaction and mechanism: uridine + phosphate = uracil + alpha-D-ribose 1-phosphate (random mechanism)
Substrates and products: uridine + phosphate -> uracil + alpha-D-ribose 1-phosphate
Inhibitors (-): ribose 1-phosphate (product inhibition); Uracil (product inhibition)
KM: 0.91 mM for uridine; 2.9 mM for phosphate
Specific activity: 16.1 µmol/min/mg
Storage: -73°C, stable for at least 3 months, purified enzyme; -73°C, stable for at least 6 months, crude extract
Purification: phosphorylase type I

Drabikowska, A.K.; Lissowska, L.; Draminski, M.; Zgit-Wroblewska, L.; Shugar, D. Acyclonucleoside analogues consisting of 5- and 5,6-substituted uracils and different acylic chains: inhibitory properties vs purified E. coli uridine phosphorylase (1987), Z. Naturforsch. C, 42c, 288-296.
Organisms: Escherichia coli, Escherichia coli B / ATCC 11303
Protein: B [Escherichia coli, Escherichia coli B / ATCC 11303]
Substrates and products: uridine + phosphate <=> uracil + alpha-D-ribose 1-phosphate [Escherichia coli, Escherichia coli B / ATCC 11303]
Inhibitors (-): 1-(1',2'-dihydroxypropyl)-5,6-tetramethyleneuracil (only the R-enantiomer inhibits, but not the S-enantiomer) [Escherichia coli]; 1-(1',3'-dihydroxy-2'-propoxy)methyl-5,6-tetramethyleneuracil (inhibits forward and reverse reaction) [Escherichia coli]; Acyclonucleoside analogues (consisting of 5- and 5,6-substituted uracils and different acyclic chains) [Escherichia coli]
Ki: 0.0027 mM for 1-(1',3'-dihydroxy-2'-propoxy)methyl-5,6-tetramethyleneuracil [Escherichia coli]

Yamada, E.W. Uridine phosphorylase from rat liver (1978), Methods Enzymol., 51, 423-431.
Organisms: Rattus norvegicus
Reaction and mechanism: uridine + phosphate = uracil + alpha-D-ribose 1-phosphate (ordered bi-bi mechanism); uridine + phosphate = uracil + alpha-D-ribose 1-phosphate (phosphate binds before uridine and ribose 1-phosphate is released after uracil)
Natural substrates and products: uridine + phosphate -> uracil + alpha-D-ribose 1-phosphate (role in degradation of pyrimidine nucleosides as well as in the salvage pathway for nucleic acid synthesis)
Substrates and products: uridine + phosphate <=> uracil + alpha-D-ribose 1-phosphate
Inhibitors (-): 5,5'-dithiobis(2-nitrobenzoic acid); Deoxyglucosylthymine (phosphorolysis of uridine and deoxyuridine, synthesis of uridine at concentrations of 0.10 mM, 0.018 mM and 0.14 mM, not: phosphorolysis of deoxyuridine or thymidine at 0.19 mM); iodoacetamide; iodoacetic acid; N-ethylmaleimide; o-Iodosobenzoate; p-chloromercuribenzoate; p-Mercuriphenylsulfonate; Uracil
Specific activity: 2.4 µmol/min/mg
Localisation: cytosol
Subunits: tetramer (4 * 26000, SDS-PAGE in presence of 4 M urea and 0.5% 2-mercaptoethanol)
Molecular weight: 26000 Da (4 * 26000, SDS-PAGE in presence of 4 M urea and 0.5% 2-mercaptoethanol); 110000 Da (gel filtration)
pH optimum: 6.5 (deoxyuridine phosphorolysis); 8.2 (reverse assay, uridine phosphorolysis); 8.5 (uridine synthesis)
Temperature optimum: 37 °C (reverse reaction, assay at)
Storage: -40°C, 0.05 M potassium phosphate buffer, pH 7.0, 10 mM 2-mercaptoethanol, 1 mM EDTA, 10% loss of activity after 6 weeks

Bose, R.; Yamada, E.W. Uridine phosphorylase, molecular properties and mechanism of catalysis (1974), Biochemistry, 13, 2051-2056.
Organisms: Rattus norvegicus
Reaction and mechanism: uridine + phosphate = uracil + alpha-D-ribose 1-phosphate (ordered bi-bi mechanism); uridine + phosphate = uracil + alpha-D-ribose 1-phosphate (phosphate binds before uridine and ribose 1-phosphate is released after uracil)
Inhibitors (-): ribose 1-phosphate (inhibition above 0.6 mM)
Localisation: cytosol
Source tissue: liver
Subunits: tetramer (4 * 26000, SDS-PAGE in presence of 6 M urea, without 2-mercaptoethanol)
Molecular weight: 26000 Da (4 * 26000, SDS-PAGE in presence of 6 M urea, without 2-mercaptoethanol); 102500 Da (disc gel electrophoresis)
Stability: much less stable in Tris buffer than in phosphate buffer

Bose, R.; Yamada, E.W. Uridine phosphorylase activity of isolated plasma membranes of rat liver (1977), Can. J. Biochem., 55, 528-533.
Organisms: Rattus norvegicus
Substrates and products: 2'-deoxyuridine + phosphate -> uracil + deoxyribose 1-phosphate (unlike cytosolic enzyme, enzyme from plasma membranes shows little or no deoxyuridine-cleaving activity)
Activators (+): Triton X-100 (0.1%, stimulates enzyme of isolated plasma membrane)
Localisation: cytoplasmic membrane
Source tissue: liver

Leer, J.C.; Hammer-Jespersen, K.; Schwartz, M. Uridine phosphorylase from Escherichia coli. Physical and chemical characterization (1977), Eur. J. Biochem., 75, 217-224.
Organisms: Escherichia coli
Substrates and products: 2'-deoxyuridine + phosphate -> uracil + deoxyribose 1-phosphate (6% of the activity with uridine); 5-bromo-2'-deoxyuridine + phosphate -> 5-bromouracil + 2-deoxribose 1-phosphate (27% of the activity with uridine); 5-bromouridine + phosphate -> 5-bromouracil + alpha-D-ribose 1-phosphate (69% of the activity with uridine); 5-fluoro-2'-deoxyuridine + phosphate -> 5-fluorouracil + 2-deoxyribose-1-phosphate (14% of the activity with uridine); 5-methyluridine + phosphate -> thymine + alpha-D-ribose 1-phosphate (19% of the activity with uridine); thymidine + phosphate -> thymine + 2-deoxy-alpha-D-ribose 1-phosphate (2% of the activity with uridine); uridine + phosphate <=> uracil + alpha-D-ribose 1-phosphate
Specific activity: 133 µmol/min/mg
Subunits: octamer (8 * 22200, SDS-PAGE)
Molecular weight: 22200 Da (8 * 22200, SDS-PAGE); 160000 Da (gel filtration)
pH optimum: 7.3 (uridine phosphorolysis)
pH range: 5.8-9 (pH 5.8: about 50% of activity maximum, pH 9.0: about 40% of activity maximum)
Temperature optimum: 37 °C (assay at)
Purification: homogeneity

El Kouni, M.H.; Fardos, N.M.; Naguib, F.N.M.; Niedzwicki, J.G.; Iltzsch, M.H.; Cha, S. Uridine phosphorylase from Schistosoma mansoni (1988), J. Biol. Chem., 263, 6081-6086.
Organisms: Schistosoma mansoni
Reaction and mechanism: uridine + phosphate = uracil + alpha-D-ribose 1-phosphate (sequential mechanism)
Natural substrates and products: uridine + phosphate -> uracil + alpha-D-ribose 1-phosphate (enzyme of pyrimidine salvage pathway)
Substrates and products: 2'-deoxyuridine + phosphate <=> uracil + deoxyribose 1-phosphate; no substrate: cytidine; no substrates: cytosine, deoxycytidine, orotidine; thymidine + phosphate -> thymine + 2-deoxy-alpha-D-ribose 1-phosphate; uridine + phosphate <=> uracil + alpha-D-ribose 1-phosphate
Inhibitors (-): 2,2'-Anhydro-5-ethyluridine; 5-(Benzyloxybenzyloxybenzyl)acyluridine; Benzylacyclouridines; deoxythymidine; phosphate (substrate inhibition above 10 mM); uridine (substrate inhibition)
Molecular weight: 56000 Da (gel filtration)

Scocca, J.J. Purification and substrate specificity of pyrimidine nucleoside phosphorylase from Haemophilus influenzae (1971), J. Biol. Chem., 246, 6606-6610.
Organisms: Haemophilus influenzae
Substrates and products: 2'-deoxyuridine + phosphate -> uracil + deoxyribose 1-phosphate (12% of the activity with uridine); 5-bromo-2'-deoxyuridine + phosphate -> 5-bromouracil + 2-deoxribose 1-phosphate (75% of the activity with uridine); 5-bromouracil + deoxyribose 1-phosphate -> 5-bromodeoxyuridine + phosphate; 5-bromouridine + phosphate -> 5-bromouracil + alpha-D-ribose 1-phosphate (40% of the activity with uridine); 5-methyluridine + phosphate -> 5-methyluracil + alpha-D-ribose 1-phosphate (27% of the activity with uridine); no substrate: cytidine; thymidine + phosphate -> thymine + 2-deoxy-alpha-D-ribose 1-phosphate (21% of the activity with uridine); uracil arabinoside + phosphate -> uracil + arabinose-1-phosphate (10% of the activity with uridine); uridine + phosphate -> uracil + alpha-D-ribose 1-phosphate
KM: 0.03 mM for 5-Bromouridine; 0.07 mM for 5-methyluridine; 0.1 mM for 5-bromodeoxyuridine; 0.11 mM for thymidine; 0.13 mM for 2'-deoxyuridine; 0.24 mM for uridine
Specific activity: 510 µmol/min/mg
pH optimum: 6.9 (deoxynucleoside phosphorolysis); 7.4 (phosphorolysis of ribonucleosides and uracil arabinoside)
Stability: use of dithiothreitol and glycerol is necessary for stabilization during purification
Storage: -20°C, stable for 6 months
Purification: 400fold

McIvor, R.S.; Wohlhueter, R.M.; Plagemann, P.G.W. Uridine phosphorylase from Acholeplasma laidlawii: purification and kinetic properties (1983), J. Bacteriol., 156, 198-204.
Organisms: Acholeplasma laidlawii
Reaction and mechanism: uridine + phosphate = uracil + alpha-D-ribose 1-phosphate (sequential mechanism)
Substrates and products: uridine + phosphate <=> uracil + alpha-D-ribose 1-phosphate
KM: 0.017 mM for ribose 1-phosphate; 0.11 mM for Uracil; 0.12 mM for phosphate; 0.17 mM for uridine
Specific activity: 129 µmol/min/mg
Molecular weight: 65000 Da (gel filtration)

Burlakova, A.A.; Kurganov, B.I.; Chernyak, V.; Debabov, V.G. Denaturation of uridine phosphorylase from Escherichia coli K-12 with guanidine hydrochloride: kinetics of inactivation, dissociation, and reactivation of the enzyme (1997), Biochemistry, 62, 95-103.
Organisms: Escherichia coli
Protein: K-12
Inhibitors (-): guanidine hydrochloride (50% loss of activity at 1.04 M, only little residual activity between 2 and 6 M)
Subunits: hexamer; monomer (in the presence of 2 M guanidine hydrochloride)
Renaturation: dilution of the enzyme preincubated with 2 M guanidine hydrochloride results in partial recovery

Drabikowska, A.K. Uridine phosphorylase from Hymenolepis diminuta (Cestoda): kinetics and inhibition by pyrimidine nucleoside analogs (1996), Acta Biochim. Pol., 43, 733-741.
Organisms: Hymenolepis diminuta
Protein: tapeworm
Reaction and mechanism: uridine + phosphate = uracil + alpha-D-ribose 1-phosphate (sequential mechanism)
Substrates and products: thymidine + phosphate -> thymine + 2-deoxy-alpha-D-ribose 1-phosphate; uridine + phosphate <=> uracil + alpha-D-ribose 1-phosphate
Inhibitors (-): 1-(1',3'-dihydroxy-2'-propoxy)methyl-5-benzyluracil (i.e. DHPBU, competitive); 2,2'-Anhydro-5-ethyluridine (0.001 mM, competitive); 2,3'-anhydro-5-ethyluridine (competitive); tetramethylene acyclouridine; uridine
Ki: 0.00007 mM for 2,2'-Anhydro-5-ethyluridine; 0.00007 mM for 1-(1',3'-dihydroxy-2'-propoxy)methyl-5-benzyluracil; 0.0088 mM for tetramethylene acyclouridine; 0.014 mM for 2,3'-anhydro-5-ethyluridine; 0.047 mM for uridine
KM: 0.033 mM for uridine; 0.05 mM for ribose 1-phosphate; 0.204 mM for Uracil; 0.806 mM for phosphate
Localisation: cytoplasm
pH optimum: 7.5-8
Purification: partial

Komissarov, A.A.; Romanova, D.V.; Debabov, V.G. Complete inactivation of Escherichia coli uridine phosphorylase by modification of Asp5 with Woodward's reagent K (1995), J. Biol. Chem., 270, 10050-10055.
Organisms: Escherichia coli
Substrates and products: uridine + phosphate -> uracil + alpha-D-ribose 1-phosphate
Inhibitors (-): N-ethyl-5-phenylisoxazolium-3'-sulfonate (Woodward's reagent K)
Ki: 0.07 mM for N-ethyl-5-phenylisoxazolium-3'-sulfonate; 2.1 mM for N-ethyl-5-phenylisoxazolium-3'-sulfonate (addition of uridine); 2.5 mM for N-ethyl-5-phenylisoxazolium-3'-sulfonate (addition of uracil)
Specific activity: 100-120 µmol/min/mg

Mitterbauer, R.; Karl, T.; Adam, G. Saccharomyces cerevisiae URH1 (encoding uridine-cytidine N-ribohydrolase): functional complementation by a nucleoside hydrolase from a protozoan parasite and by a mammalian uridine phosphorylase (2002), Appl. Environ. Microbiol., 68, 1336-1343.
Organisms: Saccharomyces cerevisiae
Protein: wild type and uridine phosphorylase deficient strain
Substrates and products: cytidine + phosphate -> cytosine + alpha-D-ribose 1-phosphate; no substrates: inosine, adenosine, guanosine, thymidine; uridine + phosphate -> uracil + alpha-D-ribose 1-phosphate

Molchan, O.K.; Dmitrieva, N.A.; Romanova, D.V.; Lopes, L.E.; Debabov, V.G.; Mironov, A.S. Isolation and initial characterization of the uridine phosphorylase from Salmonella typhimurium (1998), Biochemistry (Moscow), 63, 195-199.
Organisms: Salmonella enterica subsp. enterica serovar Typhimurium
Substrates and products: 2'-deoxyuridine + phosphate -> uracil + deoxyribose 1-phosphate; 5-bromouridine + phosphate -> 5-bromouracil + alpha-D-ribose 1-phosphate; 5-fluorouridine + phosphate -> 5-fluorouracil + alpha-D-ribose-1-phosphate; thymidine + phosphate -> thymine + 2-deoxy-alpha-D-ribose 1-phosphate; uridine + phosphate -> uracil + alpha-D-ribose 1-phosphate
Subunits: hexamer (6 * 27500)
Molecular weight: 27500 Da (6 * 27500); 165000 Da (gel filtration)
pH optimum: 7.2-7.4
Purification: homogeneity